MNXR197438: RXN-11219.c

Reaction: 2-hydroxy-5-methyl-6-oxohexa-2,4-dienoate + H(+) = O2 + 4-methylcatechol
Mass and charge balanced.
EC numbers: 1.13.11.2 (catechol 2,3-dioxygenase)

The same reaction in each source database:
- ModelSEED rxn21500 (RXN-11219.c): O2 + 4-Methylcatechol = H+ + 2-hydroxy-5-methyl-6-oxohexa-2,4-dienoate
